glutamate-glutamine shuttle

Organism: Arabidopsis thaliana
Source: AraCyc PMN 17

Identifier: PWY-7061
Pathway class: Photosynthesis
Linked pathways: ammonia -> photorespiration I
References: PMID 15273293, 19555410, 16143558

Summary:
In plants photorespiratory glycine oxidation in leaf mitochondria yields ammonium in large amounts. The excessive amount of cytotoxic ammonia inside mitochondria is refixed into glutamate in the chloroplasts [PMID 19555410] since the critical enzyme glutamate synthase (GOGAT) is exclusively located in the chloroplasts. However our knowledge about how ammonia is shuffled from mitochondria into chloroplasts is incomplete. The original thoughts are that ammonia itself is either actively or passively transported into chloroplasts and it is in the chloroplasts where ammonia is refixed. Two other proposals emerged since the discovery of a mitochondrial localized glutamine synthase which suggested that ammonia is refixed into glutamine within mitochondria [PMID 15273293] and transported, in the form of either glutamine [PMID 16143558] or citrulline [PMID 15273293, 8278506] into chloroplasts thereafter. In the form of citrulline, the ornithine-citrulline shuttle not only transfers ammonia from mitochondria to chloroplasts, it also simultaneously transfers one molecule of CO2 that is released from photorespiration back into chloroplasts for refixation. However, this proposed dual-functional shuttle comes with an energy cost. Comparing to the conventional proposal of direct ammonia transfer, it would consume two additional molecules of ATP. On the other hand, the glutamine-glutamate shuttle although only transfers ammonia would not cost any additional energy [PMID 16143558]. Up to date, there is not enough evidence to distinguish which one(s) of the three scenarios operate in vivo.

Reaction steps:
1. L-glutamate [in] => L-glutamate [out] (TRANS-RXN-232)
   no enzyme is linked to this step in the database
   follows step 6
2. ammonium + L-glutamate + ATP => H+ + L-glutamine + ADP + phosphate (EC 6.3.1.2; GLUTAMINESYN-RXN)
   enzyme: glutamine synthetase, encoded by GLN1;2 (AT1G66200.3)
   enzyme: glutamate-ammonia ligase, encoded by GLN1;5 (AT1G48470); located in cytosol
3. L-glutamine [in] => L-glutamine [out] (TRANS-RXN-231)
   no enzyme is linked to this step in the database
4. L-glutamine [in] => L-glutamine [out] (TRANS-RXN-233)
   no enzyme is linked to this step in the database
5. 2-oxoglutarate + L-glutamine + 2 reduced ferredoxin [iron-sulfur] cluster + 2 H+ => 2 L-glutamate + 2 oxidized ferredoxin [iron-sulfur] cluster (EC 1.4.7.1; GLUTAMATE-SYNTHASE-FERREDOXIN-RXN)
   enzyme: glutamate synthase (ferredoxin-dependent), encoded by AT5G04140; evidence: PMID 9596633. Note: There are two genes in Arabidopsis encoding ferredoxin-dependent glutamate synthase. GLU1 is primarily expressed in the leaves and its expression is induced by light and sucrose, whereas GLU2 is preferentially expressed in roots. Both GLU1 and GLU2 have a chloroplast targetting signal. GLU1 plays a major role in assimilating the large amount of ammonia released from photorespiration and is also involved in primary nitrogen assimilation in leaves. GLU2 may be involved in primary nitrogen assimilation in roots. The GLU1 mutant which has drastically reduced leaf Fd-GOGAT activities is not viable under photorespiration conditions. The GLU1 mutant does not respond to exogenously supplied inorganic nitrogen under normal conditions[PMID 9596633].
   enzyme: Ferredoxin-dependent glutamate synthase 2, chloroplastic, encoded by AT2G41220; evidence: PMID 9596633. Note: There are two genes in Arabidopsis encoding ferredoxin-dependent glutamate synthase. GLU1 is primarily expressed in the leaves and its expression is induced by light and sucrose, whereas GLU2 is preferentially expressed in roots. Both GLU1 and GLU2 have a chloroplast targetting signal. GLU1 plays a major role in assimilating the large amount of ammonia released from photorespiration and is also involved in primary nitrogen assimilation in leaves. GLU2 may be involved in primary nitrogen assimilation in roots.
6. L-glutamate [in] => L-glutamate [out] (TRANS-RXN-234)
   no enzyme is linked to this step in the database

Genes (7): GSR2, GLN1;5, GLU1, GLU2, GS2, NodGS, FdC1
